# (Xyl)3
KEGG glycan G08488

Properties
* Mass: 414.4
* Composition: (Xyl)3

Cross-references
* CCSD
* GlyTouCan: G33665DV
* JCGGDB: JCGG-STR014031
